Stringent Starvation Protein Regulates Prodiginine Biosynthesis via Affecting Siderophore Production in Pseudoalteromonas sp. Strain R3
Stringent Starvation Protein Regulates Prodiginine Biosynthesis via Affecting Siderophore Production in Pseudoalteromonas sp. Strain R3. Jianhua Yin, et al. Appl Environ Microbiol. 2021 Apr;87(7):e02949-20. PMC8091607, F7

Model for SspA-regulated prodiginine biosynthesis in Pseudoalteromonas sp. R3. The regulation of prodiginine biosynthesis by SspA is indirect and mediated by the siderophore-dependent iron uptake pathway. SspA positively regulates the transcription of the siderophore biosynthetic gene (pvd) cluster through an unknown mechanism. In the absence of SspA, the production of siderophore is inhibited, resulting in iron deficiency and making the strain incapable of prodiginine biosynthesis. The iron homeostasis master regulator Fur is also essential for pig transcription and prodiginine biosynthesis. It is likely that Fur senses and interacts with Fe2+ to form Fur-Fe2+ complexes, which bind to the promoter region of pigA, thus activating the transcription of the pig cluster. For clarity, the production, secretion, and uptake of siderophores are simplified in the model.
